MNXR174169: tRNA-uridine aminocarboxypropyltransferase

Reaction: S-methyl-5'-thioadenosine + a 3-[(3S)-3-amino-3-carboxypropyl]-uridine47 in tRNAPhe + H(+) = S-adenosyl-L-methionine + tRNA-uridines
Mass and charge balanced.
Compounds:
- S-methyl-5'-thioadenosine (MNXM1101977; chebi:17509), C11H15N5O3S, charge 0, SMILES CSC[C@H]1O[C@@H](N2C=NC3=C2N=CN=C3N)[C@H](O)[C@@H]1O
- a 3-[(3S)-3-amino-3-carboxypropyl]-uridine47 in tRNAPhe (MNXM148712; metacycM:3-N-3-carboxypropyl-uridine47-tRNAPhe), C13H17N3O14P2*2, charge -2, SMILES [*]OP(=O)([O-])OC[C@H]1O[C@@H](N2C=CC(=O)N(CC[C@H]([NH3+])C(=O)[O-])C2=O)[C@H](O)[C@@H]1OP(=O)([O-])O[*]
- H(+) (MNXM1; mnx:PROTON), H, charge 1, SMILES [H+]
- S-adenosyl-L-methionine (MNXM1363767; chebi:59789), C15H23N6O5S, charge 1, SMILES C[S+](CC[C@H]([NH3+])C(=O)[O-])C[C@H]1O[C@@H](N2C=NC3=C2N=CN=C3N)[C@H](O)[C@@H]1O
- tRNA-uridines (MNXM722279; seedM:cpd28592), C9H10N2O12P2*2, charge -2, SMILES [*]OP(=O)([O-])OC[C@H]1O[C@@H](N2C=CC(=O)NC2=O)[C@H](O)[C@@H]1OP(=O)([O-])O[*]
EC numbers: 2.5.1.25 (tRNA-uridine aminocarboxypropyltransferase)

The same reaction in each source database:
- ModelSEED rxn17639 (tRNA-uridine aminocarboxypropyltransferase; 2.5.1.25-RXN.c; S-adenosyl-L-methionine:tRNA-uridine 3-(3-amino-3-carboxypropyl)transferase): S-Adenosyl-L-methionine + tRNA-uridines = H+ + 5-Methylthioadenosine + CPD-8539
